Organism: Arabidopsis thaliana
Source: PlantGSEA

Genes (214):
AAPT2, ACO1, ADS2, ADSS, AGL14, AGP2, AMT1;2, APL2, APR2, APS3, APX1, ASE1, ASE2, AT1G05510, AT1G09750, AT1G10180, AT1G14210, AT1G15140, AT1G16270, AT1G20910, AT1G21000, AT1G22690, AT1G27020, AT1G47670, AT1G49850,
AT1G54010, AT1G54410, AT1G54730, AT1G74470, AT1G78830, AT2G03750, AT2G07000, AT2G14880, AT2G15010, AT2G15690, AT2G17760, AT2G20760, AT2G20930, AT2G23910, AT2G24290, AT2G25980, AT2G28200, AT2G28790, AT2G29340, AT2G31100, AT2G32070, AT2G32560, AT2G33620, AT2G34750, AT2G34930,
AT2G35040, AT2G36290, AT2G36970, AT2G37690, AT2G39020, AT2G43590, AT2G45180, AT3G51670, AT3G52470, AT3G52500, AT3G58610, AT4G01410, AT4G02930, AT4G02940, AT4G04940, AT4G10450, AT4G15160, AT4G15390, AT4G16500, AT4G17670, AT4G19410, AT4G20860, AT4G22720, AT4G25170, AT4G25620,
AT4G26130, AT4G26650, AT4G26910, AT4G27680, AT4G31340, AT4G33960, AT4G35030, AT4G37550, AT5G07340, AT5G07360, AT5G11770, AT5G16990, AT5G45350, AT5G64100, AT5G65360, ATBFRUCT1, ATDAD1, ATLP-1, ATS1, AUR3, AXS1, C/VIF2, CAT3, CBF2, CRU3,
CYP81F4, CYP89A2, DER2.1, DHS2, EBP, EIL1, EIR1, ELIP2, emb1273, ENODL19, EOL1, EP3, EXO, EXPA4, FBA2, FER4, FIB1, FLS1, FMO GS-OX4, FP6, FPS2, G3Pp1, GA20OX2, GAI, GAPA,
GAPB, GAPCP-1, GBF6, GDH2, GGH1, GH9B1, GLL22, GLYI8, GRH1, GSTF8, GulLO5, GUN5, HB16, HLS1, IAA12, J20, KAI2, KCS10, KCS8, LACS4, LCR67, LTP, LTP2, M17, MAP1A,
MSRB5, MT2B, mtHsc70-1, MTO1, NKS1, NRT1.1, NUDT7, OLEO4, OPT3, P4H5, PDF1, PDLP2, PG2, PHV, PLDGAMMA3, PME1, PPa5, PRK, PRXR1, PSAE-1, PSAG, PSBW, PSS1, PUB19, PUMP1,
PWP2, RAB18, RAB8, RAP2.4, RD2, RHM1, RKL1, RP1, RPS5B, RSZ21, SBPASE, SD2-5, SESA4, SESA5, SHM3, SHM4, sks4, SPDS1, SQP1, SRG1, STH, STRS2, SUC2, SVR7, SWA1,
TIP3;1, TIP4;1, TOPP7, TPS10, TRP1, TUB4, UMAMIT20, UREG, UTR1, UXS4, VAG2, XTH15, XTH24, XTH4

Set: RIDER_PKL_DN
Down-regulated on exhibit PKL-dependent transcription based on the criteria (Pkl vs. Wt p < 0.05 ?? Upkl vs. Uwt p < 0.05) and for which the corresponding transcript level is not elevated two-fold or ore in pkl seeds in both the absence and presence of uniconazole-P. (Table S1b PubmedID:12834400)
Collection: Literature
